Caption: A graphical model of vesicular-mediated OS protein transport pathways which are affected in the tulp1−/− retina. This simplified schematic focuses on the normal flow of the pathways, shown in green dashed lines, and the segment in the pathways that are affected in the tulp1−/− retina, shown with red Xs. The pathway on the right shows a simplified depiction of the guanylate cyclase transport system. Peripheral membrane-associated proteins are posttranslationally processed solely in the ER and extracted for transport with the help of proteins such as PrBP/δ. In the tulp1−/− photoreceptor, PrBP/δ is correctly localized along with several peripheral membrane-associated proteins, indicating that Tulp1 is not directly involved in the transport of peripheral membrane-associated proteins. Although GCAP1 is a mislocalized peripheral membrane-associated protein, its disruption in the tulp1−/− photoreceptor is proposed to be caused by its co-transport in guanylate cyclase carriers. The left pathway shows a simplified depiction of rhodopsin transport through the IS. In the wt IS, rhodopsin molecules are posttranslationally modified in the Golgi apparatus, and are inserted into carrier vesicles generated from the TGN surface. Rab6 and Rab11 are involved in the budding of these rhodopsin-laden vesicles. In the tulp1−/− photoreceptor, Rab11 is mislocalized. The cytosolic protein arrestin may be co-transported in the rhodopsin transport pathway in the wt photoreceptor; however, it translocates to the OS in response to light. In the tulp1−/− photoreceptor, arrestin is not localized to the OS after light exposure. Rab8 is responsible for the docking and fusion of vesicles with the IS plasma membrane, which is necessary for the subsequent transport of rhodopsin through the CC to the OS discs. It is mislocalized in the tulp1−/− photoreceptor. Therefore, these data point to a role for Tulp1 at a step between vesicular budding at the TGN and transport of specific proteins through the CC.
Paper: Immunocytochemical Evidence of Tulp1-dependent Outer Segment Protein Transport Pathways in Photoreceptor Cells. Gregory H. Grossman, et al. Exp Eye Res. ;93(5):658-668. PMC3221742, F7
Pathway figure: A graphical model of vesicular-mediated OS protein transport pathways which are affected in the tulp1−/− retina
